A mathematical model (Homo sapiens)

Compartments: Cell (size 1) GO:0005623

Species
- APC: initial 96.602; UniProt P25054 APC
- APC_Axin: symbol APCAxin; initial 0.0015; UniProt O15169 AXIN1; UniProt P25054 APC
- APC_Axin_GSK3b: symbol APCAxinGSK3B; initial 0.0076; UniProt O15169 AXIN1; UniProt P25054 APC; UniProt P49841 GSK3B
- APC_bCatenin: symbol APCBCatenin; initial 3.4392; UniProt P35222 CTNNB1; UniProt P25054 APC
- Akt: initial 200; UniProt P31749 AKT1
- Axin: initial 0.0008; UniProt O15169 AXIN1
- bCatenin: symbol BCatenin; initial 42.722; UniProt P35222 CTNNB1
- bRaf: symbol BRaf; initial 200; UniProt P15056 BRAF
- C3G: initial 500; UniProt Q13905 RAPGEF1
- Dsha: initial 0; UniProt O14640 DVL1
- Dshi: initial 100; UniProt O14640 DVL1
- EGF: initial 600; UniProt P01133 EGF
- ERK: initial 260; UniProt P27361 MAPK3
- GSK3b: symbol GSK3B; initial 49.137; UniProt P49841 GSK3B
- MEK: initial 680; UniProt Q02750 MAP2K1
- P90Rsk: initial 60; UniProt Q15418 RPS6KA1
- PI3K: initial 100
- PIP2: initial 700; CHEBI:0018348
- PIP3: initial 0; CHEBI:0016618
- PKCD: initial 0; UniProt Q05655 PRKCD
- PP2A: initial 240; UniProt P67775 PPP2CA
- PTEN: initial 270; UniProt P60484 PTEN
- RKIP: initial 20.909; UniProt P30086 PEBP1
- Raf1: initial 100; UniProt P04049 RAF1
- RafPPtase: initial 60; UniProt P67775 PPP2CA
- Rap1: initial 200; UniProt P62834 RAP1A
- Rap1_Gap: symbol Rap1Gap; initial 12; UniProt P47736 RAP1GAP
- Ras: initial 100; UniProt P01112 HRAS
- Ras_Gap: symbol RasGap; initial 100; UniProt P20936 RASA1
- SOS: initial 100; UniProt Q07889 SOS1
- TCF: initial 6.1879; UniProt Q9UJU2 LEF1
- bCatenin_TCF: symbol TCFBCatenin; initial 8.8121; UniProt Q9UJU2 LEF1; UniProt P35222 CTNNB1
- X: initial 10.263
- boundEGFR: symbol bEGFR; initial 0; UniProt P00533 EGFR; UniProt P01133 EGF
- freeEGFR: symbol fEGFR; initial 300; UniProt P00533 EGFR
- pAPC_pAxin_GSK3b: symbol pAPCpAxinGSK3B; initial 0.0153; UniProt P25054 APC; UniProt O15169 AXIN1; UniProt P49841 GSK3B
- pAPC_pAxin_GSK3b_bCatenin: symbol pAPCpAxinGSK3BBCatenin; initial 0.002; UniProt O15169 AXIN1; UniProt P49841 GSK3B; UniProt P35222 CTNNB1; UniProt P25054 APC
- pAPC_pAxin_GSK3b_pbCatenin: symbol pAPCpAxinGSK3BpBCatenin; initial 0.002; UniProt P35222 CTNNB1; UniProt P49841 GSK3B; UniProt O15169 AXIN1; UniProt P25054 APC
- pAkt: initial 0; UniProt P31749 AKT1
- pbCatenin: symbol pBCatenin; initial 0.9881; UniProt P35222 CTNNB1
- pbRaf: symbol pBRaf; initial 0; UniProt P15056 BRAF
- pC3G: initial 0; UniProt P01024 C3
- pEGFR: initial 0.05; fixed; UniProt P00533 EGFR
- pERK: initial 0; UniProt P28482 MAPK1
- pGSK3b: symbol pGSK3B; initial 0.85544; UniProt P49841 GSK3B
- pMEK: initial 0; UniProt Q02750 MAP2K1
- pP90Rsk: initial 0; UniProt Q15418 RPS6KA1
- pPI3K: initial 0
- pRKIP: initial 0.8619; UniProt P30086 PEBP1
- pRaf1: initial 0; UniProt P04049 RAF1
- pRap1: initial 0; UniProt P62834 RAP1A
- pRas: initial 0; UniProt P62070 RRAS2
- pSOS: initial 0; UniProt Q07889 SOS1
- null: initial 1

Reactions
1. EGFR dephosphorylation: pEGFR <=> freeEGFR
   rate = Cell * Function_for_EGFR_dephosphorylation(V1, Cell)
   GO:0038004
2. Raf1 dephosphorylation (RafPPtase modifier): RafPPtase + pRaf1 <=> RafPPtase + Raf1
   rate = Cell * Function_for_Raf1_dephosphorylation__RafPPtase_modifier(Kcat10a, Km10a, RafPPtase, Cell, pRaf1)
   GO:0000185
3. Raf1 dephosphorylation (pAkt modifier): pAkt + pRaf1 <=> pAkt + Raf1
   rate = Cell * Function_for_Raf1_dephosphorylation__pAkt_modifier(Kcat10b, Km10b, Cell, pAkt, pRaf1)
   GO:0051390
4. MEK phosphorylation (pbRaf modifier): pbRaf + MEK <=> pbRaf + pMEK
   rate = Cell * Function_for_MEK_phosphorylation__pbRaf_modifier(Kcat11a, Km11a, MEK, Cell, pBRaf)
   EC 2.7.11.1, GI:0004709, GO:0000186
5. MEK phosphorylation (pRaf1, pRKIP and RKIP modifiers): pRKIP + pRaf1 + MEK <=> pRKIP + pRaf1 + pMEK
   modifier: RKIP (lowers the rate)
   rate = Cell * Function_for_MEK_phosphorylation__pRaf1__pRKIP_and_RKIP_modifiers(MEK, RKIP, Cell, k11b1, k11b2, pRKIP, pRaf1)
   EC 2.7.11.1, GO:0000186, GO:0004709
6. MEK dephosphorylation (PP2A modifer): pMEK + PP2A <=> MEK + PP2A
   rate = Cell * Function_for_MEK_dephosphorylation__PP2A_modifer(Kcat12, Km12, PP2A, Cell, pMEK)
   GO:0051389
7. ERK phosphorylation (pMEK modifier): pMEK + ERK <=> pMEK + pERK
   rate = Cell * Function_for_ERK_phosphorylation__pMEK_modifier(ERK, Kcat13, Km13, Cell, pMEK)
   EC 2.7.12.2, GO:0000187, GO:0004708
8. ERK dephosphorylation (PP2A modifer): pERK + PP2A <=> ERK + PP2A
   rate = Cell * Function_for_ERK_dephosphorylation__PP2A_modifer(Kcat14, Km14, PP2A, Cell, pERK)
   GO:0000188
9. RKIP phosphorylation (pERK modifier): pERK + RKIP <=> pERK + pRKIP
   rate = Cell * Function_for_RKIP_phosphorylation__pERK_modifier(RKIP, Cell, k15a, pERK, pRKIP)
   GO:0016310
10. RKIP dephosphorylation: pRKIP <=> RKIP
   rate = Cell * Function_for_RKIP_dephosphorylation(V15b, Cell, pRKIP)
   GO:0016311
11. RKIP degradation: RKIP <=> null
   rate = Cell * Function_for_RKIP_degradation(RKIP, Cell, k15c)
   GO:0030163
12. bRaf phosphorylation (pRas modifier): pRas + bRaf <=> pRas + pbRaf
   rate = Cell * Function_for_bRaf_phosphorylation__pRas_modifier(BRaf, Kcat16a, Km16a, Cell, pRas)
   GO:0016310
13. bRaf phosphorylation (pRap1 modifier): pRap1 + bRaf <=> pRap1 + pbRaf
   rate = Cell * Function_for_bRaf_phosphorylation__pRap1_modifier(BRaf, Kcat16b, Km16b, Cell, pRap1)
   GO:0016310
14. P90Rsk dephosphorylation: pP90Rsk <=> P90Rsk
   rate = Cell * Function_for_P90Rsk_dephosphorylation(Cell, k18a, pP90Rsk)
   GO:0016311
15. P90Rsk phosphorylation (pERK modifier): pERK + P90Rsk <=> pERK + pP90Rsk
   rate = Cell * Function_for_P90Rsk_phosphorylation__pERK_modifier(Kcat18b, Km18b, P90Rsk, Cell, pERK)
   GO:0016311
16. PI3K phosphorylation (boundEGFR modifier): boundEGFR + PI3K <=> boundEGFR + pPI3K
   rate = Cell * Function_for_PI3K_phosphorylation__boundEGFR_modifier(Kcat19a, Km19a, PI3K, bEGFR, Cell)
   GO:0016310
17. PI3K phosphorylation (pRas modifier): PI3K <=> pPI3K
   modifier: pRas (raises the rate)
   rate = Cell * Function_for_PI3K_phosphorylation__pRas_modifier(Kcat19b, Km19b, PI3K, Cell, pRas)
   GO:0016310
18. PI3K dephosphorylation: pPI3K <=> PI3K
   rate = Cell * Function_for_PI3K_dephosphorylation(Cell, k19c, pPI3K)
   GO:0016311
19. EGFR binding: freeEGFR + EGF <=> boundEGFR
   rate = Cell * Function_for_EGFR_binding(EGF, bEGFR, Cell, fEGFR, k21, k22)
   GO:0070851
20. PIP2 phosphorylated to PIP3: pPI3K + PIP2 <=> pPI3K + PIP3
   rate = Cell * Function_for_PIP2_phosphorylated_to_PIP3(Kcat20, Km20, PIP2, Cell, pPI3K)
   GO:0016310
21. PIP3 dephosphorylated to PIP2: PTEN + PIP3 <=> PTEN + PIP2
   rate = Cell * Function_for_PIP3_dephosphorylated_to_PIP2(Kcat21, Km21, PIP3, PTEN, Cell)
   GO:0016311
22. Akt phosphorylation (PIP3 modifier): PIP3 + Akt <=> PIP3 + pAkt
   rate = Cell * Function_for_Akt_phosphorylation__PIP3_modifier(Akt, Kcat22a, Km22a, PIP3, Cell)
   GO:0016310
23. Akt dephosphorylation : pAkt <=> Akt
   rate = Cell * Function_for_Akt_dephosphorylation(Kcat22b, Km22b, Cell, pAkt)
   GO:0016311
24. C3G phosphorylation (boundEGFR modifier): boundEGFR + C3G <=> boundEGFR + pC3G
   rate = Cell * Function_for_C3G_phosphorylation__boundEGFR_modifier(C3G, Kcat23a, Km23a, bEGFR, Cell)
   GO:0016310
25. C3G dephosphorylation: pC3G <=> C3G
   rate = Cell * Function_for_C3G_dephosphorylation(Cell, k23b, pC3G)
   GO:0016311
26. Rap1 phosphorylation (pC3G modifier): pC3G + Rap1 <=> pC3G + pRap1
   rate = Cell * Function_for_Rap1_phosphorylation__pC3G_modifier(Kcat24, Km24, Rap1, Cell, pC3G)
   GO:0016310
27. Rap1 dephosphorylation (Rap1_GAP modifer): Rap1_Gap + pRap1 <=> Rap1_Gap + Rap1
   rate = Cell * Function_for_Rap1_dephosphorylation__Rap1_GAP_modifer(Kcat25, Km25, Rap1Gap, Cell, pRap1)
   GO:0016311
28. PKCD synthesis: GSK3b <=> GSK3b + PKCD
   rate = Cell * Function_for_PKCD_synthesis(GSK3B, V26a, Cell, k26a)
   GO:0009058
29. PKCD degradation: PKCD <=> null
   rate = Cell * Function_for_PKCD_degradation(PKCD, Cell, k26b)
   GO:0030163
30. GSK3b phosphorylation (pERK modifier): pERK + GSK3b <=> pERK + pGSK3b
   rate = Cell * Function_for_GSK3b_phosphorylation__pERK_modifier(GSK3B, Kcat27a, Cell, pERK)
   GO:0016310
31. GSK3b phosphorylation (pAkt modifier): pAkt + GSK3b <=> pAkt + pGSK3b
   rate = Cell * Function_for_GSK3b_phosphorylation__pAkt_modifier(GSK3B, Kcat27b, Cell, pAkt)
   GO:0016310
32. GSK3b synthesis: RKIP <=> RKIP + GSK3b
   rate = Cell * Function_for_GSK3b_synthesis(RKIP, Cell, k27c)
   GO:0009058
33. GSK3b dephosphorylation: pGSK3b <=> GSK3b
   rate = Cell * Function_for_GSK3b_dephosphorylation(Kcat27d, Cell, pGSK3B)
   GO:0016311
34. Dsh activation: Dshi <=> Dsha
   rate = Cell * Function_for_Dsh_activation(Dshi, W, Cell, k28)
   GO:0072376
35. Dsh deactivation: Dsha <=> Dshi
   rate = Cell * Function_for_Dsh_deactivation(Dsha, Cell, k29)
   GO:2000257
36. APC_Axin_GSK3b complex disassembly (Dsha modifier): Dsha + APC_Axin_GSK3b <=> GSK3b + APC_Axin + Dsha
   rate = Cell * Function_for_APC_Axin_GSK3b_complex_disassembly__Dsha_modifier(APCAxinGSK3B, Dsha, Cell, k30)
   GO:0043624
37. APC_Axin_GSK3b complex formation: APC_Axin + GSK3b <=> APC_Axin_GSK3b
   rate = Cell * Function_for_APC_Axin_GSK3b_complex_formation(APCAxin, APCAxinGSK3B, GSK3B, Cell, k311, k312)
   GO:0005515
38. APC and Axin phosphorylation (in compound): APC_Axin_GSK3b <=> pAPC_pAxin_GSK3b
   rate = Cell * Function_for_APC_and_Axin_phosphorylation__in_compound(APCAxinGSK3B, Cell, k32a)
   GO:0016310
39. APC and Axin dephosphorylation (in compound): pAPC_pAxin_GSK3b <=> APC_Axin_GSK3b
   rate = Cell * Function_for_APC_and_Axin_dephosphorylation__in_compound(Cell, k32b, pAPCpAxinGSK3B)
   GO:0016311
40. APC_Axin complex formation: APC + Axin <=> APC_Axin
   rate = Cell * APC_Axin_complex_formation(APC, APCAxin, Axin, Cell, k33a1, k33a2)
   GO:0005515
41. Axin degradation: Axin <=> null
   rate = Cell * Function_for_Axin_degradation(Axin, Cell, k33b)
   GO:0030163
42. Axin synthesis: bCatenin + bCatenin_TCF <=> bCatenin + bCatenin_TCF + Axin
   rate = Cell * Function_for_Axin_synthesis(BCatenin, TCFBCatenin, Cell, k33c1, k33c2)
   GO:0045727
43. pAPC_pAxin_GSK3b_bCatenin complex formation: bCatenin + pAPC_pAxin_GSK3b <=> pAPC_pAxin_GSK3b_bCatenin
   rate = Cell * Function_for_pAPC_pAxin_GSK3b_bCatenin_complex_formation(BCatenin, Cell, k341, k342, pAPCpAxinGSK3B, pAPCpAxinGSK3BBCatenin)
   GO:0005515
44. bCatenin phosphorylation (in compond): pAPC_pAxin_GSK3b_bCatenin <=> pAPC_pAxin_GSK3b_pbCatenin
   rate = Cell * Function_for_bCatenin_phosphorylation__in_compound(Cell, k35, pAPCpAxinGSK3BBCatenin)
   GO:0016310
45. pAPC_pAxin_GSK3b_pbCatenin complex disassembly: pAPC_pAxin_GSK3b_pbCatenin <=> pbCatenin + pAPC_pAxin_GSK3b
   rate = Cell * Function_for_pAPC_pAxin_GSK3b_pbCatenin_complex_disassembly(Cell, k36, pAPCpAxinGSK3BpBCatenin)
   GO:0043624
46. APC_bCatenin complex formation: bCatenin + APC <=> APC_bCatenin
   rate = Cell * Function_for_APC_bCatenin_complex_formation(APC, APCBCatenin, BCatenin, Cell, k37a1, k37a2)
   GO:0043624
47. bCatenin synthesis: null <=> bCatenin
   rate = Cell * Function_for_bCatenin_synthesis(V37b, Cell)
   GO:0045727
48. bCatenin degradation: bCatenin <=> null
   rate = Cell * Function_for_bCatenin_degradation(BCatenin, Cell, k37c)
   GO:0030163
49. bCatenin_TCF complex binding: TCF + bCatenin <=> bCatenin_TCF
   rate = Cell * Function_for_bCatenin_TCF_complex_binding(BCatenin, TCF, TCFBCatenin, Cell, k381, k382)
   GO:0005515
50. X synthesis: bCatenin_TCF <=> X + bCatenin_TCF
   rate = Cell * Function_for_X_synthesis(Km39, TCFBCatenin, Cell, k39)
   GO:0009058
51. X degradation: X <=> null
   rate = Cell * Function_for_X_degradation(X, Cell, k40)
   GO:0030163
52. pbCatenin degradation: pbCatenin <=> null
   rate = Cell * Function_for_pbCatenin_degradation(Cell, k41, pBCatenin)
   GO:0030163
53. SOS phosphorylation (PKCD. pERK and boundEGFR modifiers) : PKCD + pERK + boundEGFR + SOS <=> PKCD + pERK + boundEGFR + pSOS
   rate = Cell * Function_for_SOS_phosphorylation__PKCD__pERK_and_boundEGFR_modifiers_(PKCD, bEGFR, Cell, k51, k52, k53, k54, pERK)
   GO:0016310
54. SOS dephosphorylation: pSOS <=> SOS
   rate = Cell * Function_for_SOS_dephosphorylation(Cell, k6a, pSOS)
   GO:0016311
55. SOS dephosphorylation (pP90Rsk modifier): pP90Rsk + pSOS <=> pP90Rsk + SOS
   rate = Cell * Function_for_SOS_dephosphorylation__pP90Rsk_modifier(Kcat6b, Km6b, Cell, pP90Rsk, pSOS)
   GO:0016311
56. Ras phosphorylation (pSOS modifier): pSOS + Ras <=> pSOS + pRas
   rate = Cell * Function_for_Ras_phosphorylation__pSOS_modifier(Kcat7, Km7, Ras, Cell, pSOS)
   GO:0016310
57. Ras synthesis: null <=> Ras
   rate = Cell * Function_for_Ras_synthesis(V8a, Cell)
   GO:0045727
58. Ras dephosphorylation (Ras_Gap modifier): Ras_Gap + pRas <=> Ras_Gap + Ras
   rate = Cell * Function_for_Ras_dephosphorylation__Ras_Gap_modifier(Kcat8b, Km8b, RasGap, Cell, pRas)
   GO:0016311
59. Raf1 phosphorylation (pRas modifier): pRas + Raf1 <=> pRas + pRaf1
   rate = Cell * Function_for_Raf1_phosphorylation__pRas_modifier(Kcat9a, Km9a, Raf1, Cell, pRas)
   GO:0016310
60. Raf1 phosphorylation (X modifier): X + Raf1 <=> X + pRaf1
   rate = Cell * Function_for_Raf1_phosphorylation__X_modifier(Km9b, Raf1, W, X, Cell, k9b)
   GO:0016310
61. bRaf dephosphorylation (RafPPtase modifier): RafPPtase + pbRaf <=> RafPPtase + bRaf
   rate = Cell * function_for_bRaf_dephosphorylation(Kcat17a, RafPPtase, pBRaf, Km17a, Cell)
62. bRaf dephosphorylation (pAkt modifier): pAkt + pbRaf <=> pAkt + bRaf
   rate = Cell * function_for_bRaf_dephosphorylation(Kcat17b, pBRaf, pAkt, Km17b, Cell)

Functions
- Function_for_Raf1_phosphorylation__X_modifier(Km9b, Raf1, W, X, Cell, k9b) = k9b * W * X * Raf1 / (Km9b + Raf1) / Cell
- function_for_bRaf_dephosphorylation(Kcat17a, pbRaf, RafPPase, Km17a, volume) = Kcat17a * pbRaf * RafPPase / (Km17a + pbRaf) / volume
- Function_for_EGFR_dephosphorylation(V1, Cell) = V1 / Cell
- Function_for_Raf1_dephosphorylation__RafPPtase_modifier(Kcat10a, Km10a, RafPPtase, Cell, pRaf1) = Kcat10a * RafPPtase * pRaf1 / (pRaf1 + Km10a) / Cell
- Function_for_Raf1_dephosphorylation__pAkt_modifier(Kcat10b, Km10b, Cell, pAkt, pRaf1) = Kcat10b * pAkt * pRaf1 / (pRaf1 + Km10b) / Cell
- Function_for_MEK_phosphorylation__pbRaf_modifier(Kcat11a, Km11a, MEK, Cell, pBRaf) = Kcat11a * pBRaf * MEK / (MEK + Km11a) / Cell
- Function_for_MEK_phosphorylation__pRaf1__pRKIP_and_RKIP_modifiers(MEK, RKIP, Cell, k11b1, k11b2, pRKIP, pRaf1) = k11b1 * pRaf1 * MEK / (1 + ((RKIP - pRKIP) / k11b2)^2) / Cell
- Function_for_MEK_dephosphorylation__PP2A_modifer(Kcat12, Km12, PP2A, Cell, pMEK) = Kcat12 * PP2A * pMEK / (pMEK + Km12) / Cell
- Function_for_ERK_phosphorylation__pMEK_modifier(ERK, Kcat13, Km13, Cell, pMEK) = Kcat13 * pMEK * ERK / (ERK + Km13) / Cell
- Function_for_ERK_dephosphorylation__PP2A_modifer(Kcat14, Km14, PP2A, Cell, pERK) = Kcat14 * PP2A * pERK / (pERK + Km14) / Cell
- Function_for_RKIP_phosphorylation__pERK_modifier(RKIP, Cell, k15a, pERK, pRKIP) = k15a * pERK * (RKIP - pRKIP) / Cell
- Function_for_RKIP_dephosphorylation(V15b, Cell, pRKIP) = V15b * pRKIP / Cell
- Function_for_RKIP_degradation(RKIP, Cell, k15c) = k15c * RKIP / Cell
- Function_for_bRaf_phosphorylation__pRas_modifier(BRaf, Kcat16a, Km16a, Cell, pRas) = Kcat16a * pRas * BRaf / (BRaf + Km16a) / Cell
- Function_for_bRaf_phosphorylation__pRap1_modifier(BRaf, Kcat16b, Km16b, Cell, pRap1) = Kcat16b * pRap1 * BRaf / (BRaf + Km16b) / Cell
- Function_for_P90Rsk_dephosphorylation(Cell, k18a, pP90Rsk) = k18a * pP90Rsk / Cell
- Function_for_P90Rsk_phosphorylation__pERK_modifier(Kcat18b, Km18b, P90Rsk, Cell, pERK) = Kcat18b * pERK * P90Rsk / (P90Rsk + Km18b) / Cell
- Function_for_PI3K_phosphorylation__boundEGFR_modifier(Kcat19a, Km19a, PI3K, bEGFR, Cell) = Kcat19a * bEGFR * PI3K / (PI3K + Km19a) / Cell
- Function_for_PI3K_phosphorylation__pRas_modifier(Kcat19b, Km19b, PI3K, Cell, pRas) = Kcat19b * pRas * PI3K / (PI3K + Km19b) / Cell
- Function_for_PI3K_dephosphorylation(Cell, k19c, pPI3K) = k19c * pPI3K / Cell
- Function_for_EGFR_binding(EGF, bEGFR, Cell, fEGFR, k21, k22) = (k21 * EGF * fEGFR - k22 * bEGFR) / Cell
- Function_for_PIP2_phosphorylated_to_PIP3(Kcat20, Km20, PIP2, Cell, pPI3K) = Kcat20 * pPI3K * PIP2 / (PIP2 + Km20) / Cell
- Function_for_PIP3_dephosphorylated_to_PIP2(Kcat21, Km21, PIP3, PTEN, Cell) = Kcat21 * PTEN * PIP3 / (PIP3 + Km21) / Cell
- Function_for_Akt_phosphorylation__PIP3_modifier(Akt, Kcat22a, Km22a, PIP3, Cell) = Kcat22a * PIP3 * Akt / (Akt + Km22a) / Cell
- Function_for_Akt_dephosphorylation(Kcat22b, Km22b, Cell, pAkt) = Kcat22b * pAkt / (Km22b + pAkt) / Cell
- Function_for_C3G_phosphorylation__boundEGFR_modifier(C3G, Kcat23a, Km23a, bEGFR, Cell) = Kcat23a * bEGFR * C3G / (C3G + Km23a) / Cell
- Function_for_C3G_dephosphorylation(Cell, k23b, pC3G) = k23b * pC3G / Cell
- Function_for_Rap1_phosphorylation__pC3G_modifier(Kcat24, Km24, Rap1, Cell, pC3G) = Kcat24 * pC3G * Rap1 / (Rap1 + Km24) / Cell
- Function_for_Rap1_dephosphorylation__Rap1_GAP_modifer(Kcat25, Km25, Rap1Gap, Cell, pRap1) = Kcat25 * Rap1Gap * pRap1 / (pRap1 + Km25) / Cell
- Function_for_PKCD_synthesis(GSK3B, V26a, Cell, k26a) = V26a / (1 + (GSK3B / k26a)^2.5) / Cell
- Function_for_PKCD_degradation(PKCD, Cell, k26b) = k26b * PKCD / Cell
- Function_for_GSK3b_phosphorylation__pERK_modifier(GSK3B, Kcat27a, Cell, pERK) = Kcat27a * GSK3B * pERK / Cell
- Function_for_GSK3b_phosphorylation__pAkt_modifier(GSK3B, Kcat27b, Cell, pAkt) = Kcat27b * GSK3B * pAkt / Cell
- Function_for_GSK3b_synthesis(RKIP, Cell, k27c) = k27c * RKIP / Cell
- Function_for_GSK3b_dephosphorylation(Kcat27d, Cell, pGSK3B) = Kcat27d * pGSK3B / Cell
- Function_for_Dsh_activation(Dshi, W, Cell, k28) = k28 * Dshi * W / Cell
- Function_for_Dsh_deactivation(Dsha, Cell, k29) = k29 * Dsha / Cell
- Function_for_APC_Axin_GSK3b_complex_disassembly__Dsha_modifier(APCAxinGSK3B, Dsha, Cell, k30) = k30 * Dsha * APCAxinGSK3B / Cell
- Function_for_APC_Axin_GSK3b_complex_formation(APCAxin, APCAxinGSK3B, GSK3B, Cell, k311, k312) = (k311 * GSK3B * APCAxin - k312 * APCAxinGSK3B) / Cell
- Function_for_APC_and_Axin_phosphorylation__in_compound(APCAxinGSK3B, Cell, k32a) = k32a * APCAxinGSK3B / Cell
- Function_for_APC_and_Axin_dephosphorylation__in_compound(Cell, k32b, pAPCpAxinGSK3B) = k32b * pAPCpAxinGSK3B / Cell
- APC_Axin_complex_formation(APC, APCAxin, Axin, Cell, k33a1, k33a2) = (k33a1 * Axin * APC - k33a2 * APCAxin) / Cell
- Function_for_Axin_degradation(Axin, Cell, k33b) = k33b * Axin / Cell
- Function_for_Axin_synthesis(BCatenin, TCFBCatenin, Cell, k33c1, k33c2) = (k33c1 + k33c2 * (TCFBCatenin + BCatenin)) / Cell
- Function_for_pAPC_pAxin_GSK3b_bCatenin_complex_formation(BCatenin, Cell, k341, k342, pAPCpAxinGSK3B, pAPCpAxinGSK3BBCatenin) = (k341 * pAPCpAxinGSK3B * BCatenin - k342 * pAPCpAxinGSK3BBCatenin) / Cell
- Function_for_bCatenin_phosphorylation__in_compound(Cell, k35, pAPCpAxinGSK3BBCatenin) = k35 * pAPCpAxinGSK3BBCatenin / Cell
- Function_for_pAPC_pAxin_GSK3b_pbCatenin_complex_disassembly(Cell, k36, pAPCpAxinGSK3BpBCatenin) = k36 * pAPCpAxinGSK3BpBCatenin / Cell
- Function_for_APC_bCatenin_complex_formation(APC, APCBCatenin, BCatenin, Cell, k37a1, k37a2) = (k37a1 * APC * BCatenin - k37a2 * APCBCatenin) / Cell
- Function_for_bCatenin_synthesis(V37b, Cell) = V37b / Cell
- Function_for_bCatenin_degradation(BCatenin, Cell, k37c) = k37c * BCatenin / Cell
- Function_for_bCatenin_TCF_complex_binding(BCatenin, TCF, TCFBCatenin, Cell, k381, k382) = (k381 * BCatenin * TCF - k382 * TCFBCatenin) / Cell
- Function_for_X_synthesis(Km39, TCFBCatenin, Cell, k39) = k39 * TCFBCatenin^2 / (Km39^2 + TCFBCatenin^2) / Cell
- Function_for_X_degradation(X, Cell, k40) = k40 * X / Cell
- Function_for_pbCatenin_degradation(Cell, k41, pBCatenin) = k41 * pBCatenin / Cell
- Function_for_SOS_phosphorylation__PKCD__pERK_and_boundEGFR_modifiers_(PKCD, bEGFR, Cell, k51, k52, k53, k54, pERK) = (k51 * bEGFR + k52 + k53 * PKCD) / (1 + pERK / k54) / Cell
- Function_for_SOS_dephosphorylation(Cell, k6a, pSOS) = k6a * pSOS / Cell
- Function_for_SOS_dephosphorylation__pP90Rsk_modifier(Kcat6b, Km6b, Cell, pP90Rsk, pSOS) = Kcat6b * pP90Rsk * pSOS / (pSOS + Km6b) / Cell
- Function_for_Ras_phosphorylation__pSOS_modifier(Kcat7, Km7, Ras, Cell, pSOS) = Kcat7 * pSOS * Ras / (Ras + Km7) / Cell
- Function_for_Ras_synthesis(V8a, Cell) = V8a / Cell
- Function_for_Ras_dephosphorylation__Ras_Gap_modifier(Kcat8b, Km8b, RasGap, Cell, pRas) = Kcat8b * RasGap * pRas / (pRas + Km8b) / Cell
- Function_for_Raf1_phosphorylation__pRas_modifier(Kcat9a, Km9a, Raf1, Cell, pRas) = Kcat9a * pRas * Raf1 / (Raf1 + Km9a) / Cell

Parameters
Kcat10a = 0.12633; Kcat10b = 15.1212; Kcat11a = 185.76; Kcat12 = 2.8324; Kcat13 = 9.8537; Kcat14 = 8.8912; Kcat16a = 0.8841; Kcat16b = 0.8841; Kcat17a = 0.12633; Kcat17b = 15.1212; Kcat18b = 0.02137; Kcat19a = 10.6737
Kcat19b = 0.07711; Kcat20 = 4; Kcat21 = 5.5; Kcat22a = 0.33; Kcat22b = 48.667; Kcat23a = 694.73; Kcat24 = 32.344; Kcat25 = 1509.4; Kcat27a = 0.002; Kcat27b = 0.04596; Kcat27d = 0.01541; Kcat6b = 1611.97
Kcat7 = 32.644; Kcat8b = 1509.36; Kcat9a = 0.884096; Km10a = 1061.7; Km10b = 119355; Km11a = 4.7684e+06; Km12 = 518750; Km13 = 1.0073e+06; Km14 = 3.4965e+06; Km16a = 62645; Km16b = 62464.6; Km17a = 1061.71
Km17b = 119355; Km18b = 763523; Km19a = 184912; Km19b = 272056; Km20 = 4; Km21 = 0.08; Km22a = 100; Km22b = 100; Km23a = 6.0861e+06; Km24 = 35954.3; Km25 = 1.4324e+06; Km39 = 15
Km6b = 896896; Km7 = 35954.3; Km8b = 1.43241e+06; Km9a = 62464.6; Km9b = 15; V1 = 100; V15b = 4; V26a = 0.00154; V37b = 0.00705; V8a = 0.0717; W = 0; k11b1 = 1.1167e-05
k11b2 = 120; k15a = 1.3; k15c = 0.00193; k18a = 0.005; k19c = 0.005; k21 = 2.18503e-05; k22 = 0.121008; k23b = 2.5; k26a = 20; k26b = 0.000385; k27c = 0.00015; k28 = 0.003
k29 = 0.003; k30 = 0.000833; k311 = 0.001515; k312 = 0.01515; k32a = 0.00445; k32b = 0.002217; k33a1 = 0.01667; k33a2 = 0.8333; k33b = 0.002783; k33c1 = 1.37e-06; k33c2 = 1.667e-08; k341 = 0.01667
k342 = 2; k35 = 3.433; k36 = 3.433; k37a1 = 0.01667; k37a2 = 20; k37c = 4.283e-06; k381 = 0.01667; k382 = 0.5; k39 = 0.01; k40 = 0.00025; k41 = 0.00695; k51 = 0.003465
k52 = 3.85e-05; k53 = 0.00028833; k54 = 1.5; k6a = 2.5; k9b = 0.025

This is Padala2017- ERK, PI3K/Akt and Wnt signalling network (EGFR overexpression) (BioModels BIOMD0000000656).

Organism: Homo sapiens
Publication: PMID 28367561, PMID 21391741
Annotated as: KEGG map04310, KEGG map04151, KEGG map04010, GO:0000165, GO:0051896, GO:0060828, GO:0043408, PW:0000605

Padala2017- ERK, PI3K/Akt and Wnt signalling network (EGFR overexpression)
Crosstalk model of the ERK, Wnt and Akt signalling pathways with EGFR overexpression.
This model is described in the article:
Cancerous perturbations within the ERK, PI3K/Akt, and Wnt/?-catenin signaling network constitutively activate inter-pathway positive feedback loops.
Padala RR, Karnawat R, Viswanathan SB, Thakkar AV, Das AB.
Mol Biosyst 2017 May; 13(5): 830-840
Abstract:
Perturbations in molecular signaling pathways are a result of genetic or epigenetic alterations, which may lead to malignant transformation of cells. Despite cellular robustness, specific genetic or epigenetic changes of any gene can trigger a cascade of failures, which result in the malfunctioning of cell signaling pathways and lead to cancer phenotypes. The extent of cellular robustness has a link with the architecture of the network such as feedback and feedforward loops. Perturbation in components within feedback loops causes a transition from a regulated to a persistently activated state and results in uncontrolled cell growth. This work represents the mathematical and quantitative modeling of ERK, PI3K/Akt, and Wnt/?-catenin signaling crosstalk to show the dynamics of signaling responses during genetic and epigenetic changes in cancer. ERK, PI3K/Akt, and Wnt/?-catenin signaling crosstalk networks include both intra and inter-pathway feedback loops which function in a controlled fashion in a healthy cell. Our results show that cancerous perturbations of components such as EGFR, Ras, B-Raf, PTEN, and components of the destruction complex cause extreme fragility in the network and constitutively activate inter-pathway positive feedback loops. We observed that the aberrant signaling response due to the failure of specific network components is transmitted throughout the network via crosstalk, generating an additive effect on cancer growth and proliferation.